Dimethylallyl diphosphate biosynthesis in Pasteurella multocida (strain Pm70)

Class: Isoprenoid biosynthesis

Sub-pathway: dimethylallyl diphosphate from (2E)-4-hydroxy-3-methylbutenyl diphosphate
Step 1 of 1: 4-hydroxy-3-methylbut-2-enyl diphosphate reductase, gene ispH (PM1664), UniProt P57960, EC 1.17.7.4
  isopentenyl diphosphate + 2 oxidized [2Fe-2S]-[ferredoxin] + H2O = (2E)-4-hydroxy-3-methylbut-2-enyl diphosphate + 2 reduced [2Fe-2S]-[ferredoxin] + 2 H(+) [RHEA:24488]
  dimethylallyl diphosphate + 2 oxidized [2Fe-2S]-[ferredoxin] + H2O = (2E)-4-hydroxy-3-methylbut-2-enyl diphosphate + 2 reduced [2Fe-2S]-[ferredoxin] + 2 H(+) [RHEA:24825]
  Cofactors: [4Fe-4S] cluster
  Evidence for the pathway: by sequence model
